Relations of Homo sapiens MIR4640 in Comparative Toxicogenomics Database, through Pathway Commons

MIR4640 is affected by decabromodiphenyl ether [PMID 34166751]; sodium arsenite [PMID 34032870].